Ligand: NCR3
Organism: Homo sapiens
Protein name: Natural cytotoxicity triggering receptor 3

Receptors in cell-cell communication lists:
- CD276 (CD276 antigen): listed by Cellinker (via LIANA)
- CNTFR (Ciliary neurotrophic factor receptor subunit alpha): listed by Cellinker (via LIANA)